An enzyme class
Reactions measured:
- (S)-Mandelate + Acceptor <-> Reduced acceptor + alpha-Oxo-benzeneacetic acid
- (S)-4-Hydroxymandelate + Acceptor <-> Reduced acceptor + 4-Hydroxyphenylglyoxylate
- (2-Aminoethyl)phosphonate <-> 1-Hydroxy-2-aminoethylphosphonate
- trans-3-Chloro-2-propene-1-ol <-> 2 H+ + 3-Chloroallyl aldehyde
- cis-3-Chloro-2-propene-1-ol <-> 2 H+ + 3-Chloroallyl aldehyde
- Limonene-1,2-diol <-> (1S,4R)-1-Hydroxy-2-oxolimonene
- 1-Pentanol + N,N-Dimethyl-4-nitrosoaniline <-> 1-Pentanal + 4-(Hydroxylamino)-N,N-dimethylaniline
- 1-Propanol + N,N-Dimethyl-4-nitrosoaniline <-> Propanal + 4-(Hydroxylamino)-N,N-dimethylaniline
- Benzyl alcohol + N,N-Dimethyl-4-nitrosoaniline <-> Benzaldehyde + 4-(Hydroxylamino)-N,N-dimethylaniline
- Methanol + PQQ <-> Formaldehyde + PQQH2
- H2O + Formaldehyde + PQQ <-> Formate + PQQH2
- Ethanol + PQQ <-> Acetaldehyde + PQQH2
- H2O + Acetaldehyde + PQQ <-> Acetate + PQQH2

EC 1.1.99, With other acceptors (SABIO-RK enzyme)
Class: Oxidoreductases > Acting on the CH-OH group of donors > With other acceptors